# interleukin 20 receptor beta
KEGG ortholog K05137
Symbol: IL20RB

[Pathways]
  Cytokine-cytokine receptor interaction (map04060)
  Viral protein interaction with cytokine and cytokine receptor (map04061)
  JAK-STAT signaling pathway (map04630)

[Functional classification]
  KEGG Orthology (KO) > Brite Hierarchies > Protein families: signaling and cellular processes > Cytokine receptors
  Cytokine receptors > Interleukin receptor families > IL10/28 receptor family

[Genes in model organisms]
  Homo sapiens (human): IL20RB
  Mus musculus (house mouse): Il20rb
  Rattus norvegicus (rat): Il20rb
  Danio rerio (zebrafish): il20rb

[References]
  Kingo K et al. Association analysis of IL20RA and IL20RB genes in psoriasis. Genes Immun 9:445-51 (2008) doi:10.1038/gene.2008.36
